Organism: Homo sapiens

Regulation collected from pathway and interaction resources:
- AR (Androgen receptor) regulates transcription of [this gene product] [HTRIdb; PMID 20610535]
- Binding partners, no direction known: RUSC1 [HuRI, IntAct; PMID 32296183]; TLE5 [HuRI, InnateDB, IntAct; PMID 25416956, 31515488]

Intercellular roles and location: intracellular

Target: NUDT22
Identifier: Q9BRQ3
Protein name: Uridine diphosphate glucose pyrophosphatase NUDT22